Starch Degradation

ModelSEED biochemistry holds 23 reactions in this class.

Broader classes: Polysaccharide Degradation; Polymeric Compound Degradation; Carbohydrate Degradation; Degradation/Utilization/Assimilation

Pathways whose reactions all fall in this class (5):
- starch degradation I (2 reactions)
- starch degradation II (10 reactions)
- starch degradation III (5 reactions)
- starch degradation IV (4 reactions)
- starch degradation V (7 reactions)